Organism: Plasmodium falciparum 3D7
Source: Malaria Parasite Metabolic Pathways (MPMP)

Proteins in the map:
- PF3D7_0104400
- PF3D7_1339900: ABC transporter B family member 5, putative, ABCB5
- PF3D7_0731800: alpha/beta hydrolase, putative gametocyte exported protein 8
- PF3D7_1360000: ATP synthase-associated protein, putative
- PF3D7_1429600: gametocyte exported protein 3 conserved Plasmodium protein, unknown function
- PF3D7_0111400: conserved Plasmodium protein, unknown function gametocyte exported protein 19
- PF3D7_0721100: conserved Plasmodium protein, unknown function
- PF3D7_0113900: Plasmodium exported protein (hyp8)
- PF3D7_1301700: cx3cl1-binding protein 2, gametocyte exported protein 7, GEXP7
- PF3D7_1458000: cysteine proteinase falcipain 1
- PF3D7_0201700: DnaJ protein, putative
- PF3D7_0220100: DnaJ protein, putative
- PF3D7_0523400: DnaJ protein, putative
- PF3D7_0731100: gametocyte exported protein 11 EMP1-trafficking protein
- PF3D7_0202200: EMP1-trafficking protein
- PF3D7_0730900: EMP1-trafficking protein
- PF3D7_1002100
- PF3D7_1302000: EMP1-trafficking protein
- PF3D7_0114000
- PF3D7_1253000: gametocyte exported protein 1 gametocyte erythrocyte cytosolic protein
- PF3D7_0936600: Plasmodium exported protein (PHISTc), unknown function gametocyte exported protein 5
- PF3D7_1016300: glycophorin binding protein
- PF3D7_0501100: co-chaperone j domain protein jdp
- PF3D7_1108700: heat shock protein 40, type ii
- PF3D7_0201800: knob associated heat shock protein 40
- PF3D7_0220000: liver stage antigen 3
- PF3D7_0501200
- PF3D7_1212100: peripheral plastid protein 1, putative
- PF3D7_1407800: plasmepsin IV
- PF3D7_0301600: Plasmodium exported protein (hyp1), unknown function gametocyte exported protein 21
- PF3D7_1001900: Plasmodium exported protein (hyp16), unknown function
- PF3D7_1477300: Plasmodium exported protein (PHIST), unknown function
- PF3D7_1478000: gametocyte exported protein 17 Plasmodium exported protein (PHISTa), unknown function
- PF3D7_1477700: Plasmodium exported protein (PHISTa), unknown function
- PF3D7_1253300
- PF3D7_1102500: gametocyte exported protein 2 Plasmodium exported protein (PHISTb), unknown function
- PF3D7_1372100
- PF3D7_0831000: Plasmodium exported protein (PHISTb), unknown function gametocyte exported protein 9
- PF3D7_0402100
- PF3D7_0424600: plasmodium exported protein (phistb)
- PF3D7_1148700: Plasmodium exported protein (PHISTc), unknown function gametocyte exported protein 12
- PF3D7_0219700: gametocyte exported protein 20 Plasmodium exported protein (PHISTc), unknown function
- PF3D7_0830600: Plasmodium exported protein (PHISTc), unknown function
- PF3D7_0801000: Plasmodium exported protein PHISTc
- PF3D7_0936800: Plasmodium exported protein (PHISTc), unknown function
- PF3D7_0831300: gametocyte exported protein 13 Plasmodium exported protein, unknown function
- PF3D7_1102600: gametocyte exported protein 14 Plasmodium exported protein, unknown function
- PF3D7_0402400: Plasmodium exported protein, unknown function gametocyte exported protein 18
- PF3D7_0935500: gametocyte exported protein 22 Plasmodium exported protein, unknown function
- PF3D7_1149100: Plasmodium exported protein, unknown function
- PF3D7_1353100: Plasmodium exported protein, unknown function
- PF3D7_0301700: Plasmodium exported protein, unknown function
- PF3D7_0501000: Plasmodium exported protein, unknown function
- PF3D7_1031600: gametocyte exported protein 15 conserved Plasmodium protein, unknown function
- PF3D7_0936300: ring-exported protein 3
- PF3D7_0936400: ring-exported protein 4
- PF3D7_1149200: ring-infected erythrocyte surface antigen
- PF3D7_0102200: ring-infected erythrocyte surface antigen
- PF3D7_1200800: serine/threonine protein kinase, FIKK family
- PF3D7_0104200: StAR-related lipid transfer protein
- PF3D7_0422000: steroid dehydrogenase, putative
- PF3D7_1104100: syntaxin, Qa-SNARE family
- PF3D7_0106100

The pathway described above is: Putatively exported proteins in early gametocyte proteome

Category: Genetic Information Processing > Gametocytogenesis
